MNXR204530: reaction in the MetaNetX namespace

Reaction: PMF [side 1] + deoxycholate [side 1] = PMF [side 2] + deoxycholate [side 2]
Mass and charge balanced. Transport between compartments.

The same reaction in each source database:
- VMH DCAT: h [cytosol] + deoxycholic acid [cytosol] => h [extracellular] + deoxycholic acid [extracellular]
- VMH DCATpp: h [cytosol] + deoxycholic acid [cytosol] => h [periplasm] + deoxycholic acid [periplasm]
